Thr_leader regulon
Shewanella baltica OS155, RegPrecise 3

Biological process: Threonine biosynthesis
Regulator family: RF00506
Regulog: Thr_leader - Shewanellaceae
Regulator type: RNA regulatory element
Size: 3 genes in 1 operons
Method: comparative genomics reconstruction; positions are relative to the first gene's start codon

Regulated operons:
- thrA-thrB-thrC. Element: GTTTCGTAGTAACTA... at -162 (score 46.5). Genes: thrA (Sbal_1227): Aspartokinase (EC 2.7.2.4) / Homoserine dehydrogenase (EC 1.1.1.3); thrB (Sbal_1228): Homoserine kinase (EC 2.7.1.39); thrC (Sbal_1229): Threonine synthase (EC 4.2.3.1).
